Cardiolipins
Sus scrofa, Comparative Toxicogenomics Database, MeSH D002308

Effects on cell and tissue processes:
- [deoxynivalenol affects regulation of metabolic process] which results in increased abundance of Cardiolipins, in Serum (PMID 35307453)
